EC 3.2.1.4: cellulase (BRENDA) (part 33 of 49)
Reaction: endohydrolysis of (1->4)-beta-D-glucosidic linkages in cellulose, lichenin and cereal beta-D-glucans

pH optimum (continued):
- 6.5; Populus x canadensis, Clostridium cellulovorans, unidentified microorganism, Bacillus subtilis, uncultured rumen bacterium, Aspergillus fumigatus, Humicola insolens, Mycothermus thermophilus, Bacillus sp. SR22 [Ohmiya 1995, Arai 2006, Voget 2006, Li 2008b, Bao 2011, Cherian 2015, Xu 2015b, Arifoglu 2000, Silva 2013, Dos Santos 2018]
- 6.5 (CMCase 1); Streptomyces reticuli [Wachinger 1989]
- 6.5 (deletion variants CelEM1, CelEM2 and CelEM3); Acetivibrio thermocellus [Abdeev 2001]
- 6.5 (endoglucanase E1 and E2); Thermobifida fusca [Wilson 1988]
- 6.5 (wild-type); Alicyclobacillus acidocaldarius [Younesi 2016]
- 6.5-7; Pseudomonas fluorescens, Dickeya chrysanthemi, Pseudoalteromonas haloplanktis, uncultured bacterium [Bakare 2005, Garsoux 2004, Zhou 2016]
- 6.5-7 (optimum without NaCl); Salipaludibacillus agaradhaerens [Hirasawa 2006]
- 6.6; Thermotoga maritima [Rahman 2002]
- 6.8; Lyrodus pedicellatus [Xu 2004]
- 6.8 (hydrolysis of carboxymethylcellulose); Ruminiclostridium josui [Fujino 1989]
- 7; Streptomyces lividans, Acetivibrio thermocellus, Clostridium cellulovorans, Bacillus mycoides, Bacillus sp. (in: Bacteria), Bacillus vallismortis, Bacillus subtilis, uncultured bacterium, Melanocarpus albomyces, Escherichia coli, Xanthomonas campestris pv. campestris, Penicillium crustosum, Citrobacter farmeri, Bacillus licheniformis [Kluepfel 1986, Romaniec 1992, Arai 2006, Balasubramanian 2012, Harshvardhan 2013, Gaur 2015, Kowsalya 2014, Zhao 2015, Miettinen-Oinonen 2004b, Fernandes 2016, Lin 2016, Rosseto 2016, Xiong 2017, Bai 2016, de Araujo 2019]
- 7 (CBH6A, measured in various buffers at pH 3-11 (McIlvaine, Tris-HCl, glycine-NaOH) at 60°C for 30 min); Phialophora sp. CGMCC 3328 [Zhao 2012]
- 7 (CMCase 1); Streptomyces reticuli [Wachinger 1989]
- 7 (assay at); Mesocentrotus nudus [Okumura 2010]
- 7 (cellulase C); Pseudomonas fluorescens [Yamane 1970]
- 7 (cellulase I); Sporocytophaga myxococcoides [Goksoyr 1988]
- 7 (enzyme from deoxyglucose- and streptomycin-resistant mutant 51 Smr); Cellulomonas biazotea [Rajoka 2004]
- 7 (hydrolysis of carboxymethylcellulose); Aquifex aeolicus [Kim 2000]
- 7 (mutant enzyme H297N); Pyrococcus horikoshii [Kang 2007b]
- 7 (recombinant protein); Sclerotinia sclerotiorum [Chahed 2018]
- 7 (substrate: carboxymethylcellulose); Bacillus amyloliquefaciens [Lee 2008]
- 7 (truncated enzyme form); Ruminococcus albus [Ohara 2000]
- 7 (xylanase activity of the fusion enzyme (EG-M-Xyn) of endoglucanase (cellulase) from Teleogryllus emma and xylanase from Thermomyces lanuginosus); Teleogryllus emma [Chen 2018b]
- 7-7.5 (wild-type CenA); Cellulomonas fimi [Cockburn 2010]
- 7-9.4 (optimum with 0.2 M NaC); Salipaludibacillus agaradhaerens [Hirasawa 2006]
- 7.3 (optimal pH at 80°C); Bacillus sp. (in: Bacteria) [Saleem 2008]
- 7.4; Cellulomonas sp. [Fueloep 1996]
- 7.5; Volvariella volvacea, Cellulomonas flavigena [Ding 2001, Mejia-Castillo 2008]
- 7.5 (assay at); Pyrococcus furiosus [Bragatto 2012]
- 7.5 (mutant lacking the IgG-like domain); Alicyclobacillus acidocaldarius [Younesi 2016]
- 7.5 (optimal pH at 60°C and assay at); Bacillus sp. (in: Bacteria) [Saleem 2008]
- 7.8 (optimal pH at 50°C); Bacillus sp. (in: Bacteria) [Saleem 2008]
- 8; Trichoderma citrinoviride, Clostridium cellulovorans [Sandgren 2005, Arai 2006]
- 8 (cellulase A and B); Pseudomonas fluorescens [Yamane 1970]
- 8 (crude enzyme); Haloarcula sp. [Li 2013b]
- 8.1 (9.5 cellulase, hydrolysis of cellulose); Phaseolus vulgaris [Durbin 1988]
- 8.1 (optimal pH at 70°C); Bacillus sp. (in: Bacteria) [Saleem 2008]
- 8.5 (hydrolysis of carboxymethylcellulose); Niallia circulans [Hakamada 2002]
- 8.5 (mutant enzyme Y299F); Pyrococcus horikoshii [Kang 2007b]
- 9; Bacillus sp. (in: Bacteria), Marinobacter sp., Haloarcula sp., Bacillus subtilis [Fukumori 1985, Shanmughapriya 2009, Li 2013a, Zafar 2014]
- 9.2; Bacillus subtilis [Deka 2011, Deka 2013]
- 9.5; Bacillus sp. (in: Bacteria) [Shirai 2001]

pH range:
- 1-6 (activity rpofile, overview); Bispora sp. MEY-1 [Luo 2010]
- 1.2-2.5 (pH 1.2: about 50% of maximal activity, pH 2-5: about 70% of maximal activity); Saccharolobus solfataricus [Huang 2005a]
- 10 (27% of maximum activity); Humicola insolens [Xu 2015b]
- 12 (70% of maximum activity); Bacillus subtilis [Deka 2013]
- 2 (about 75% of maximum activity); Aspergillus niger [Rawat 2015]
- 2-10 (pH 2.0: about 40% of maximal activity, pH 10.0: about 50% of maximal activity); uncultured bacterium [Zhao 2021]
- 2-7 (more than 60% of maximum activity); Cryptopygus antarcticus [Song 2017]
- 2-7 (pH 2.0: about 60% of maximal activity, pH 7.0: about 40% of maximal activity); Irpex lacteus [Kanda 1980]
- 2.1-7.5 (pH 2.1: about 40% of maximal activity, pH 7.5: about 15% of maximal activity); Lenzites trabea [Herr 1978]
- 2.2-10 (pH 2.2: about 70% of maximal activity, pH 10.0: about 60% of maximal activity); Aspergillus candidus [Ortega 1985]
- 2.5-7.5 (pH 2.5: about 50% of maximal activity, pH 7.5: about 80% of maximal activity); Mucor circinelloides [Saha 2004]
- 2.5-8 (enzyme is highly active at acidic pH, still exhibiting 48% of the maximal cellulase activities at pH 5.0); Saccharolobus solfataricus [Maurelli 2008]
- 2.7 (58% residual activity); Saccharolobus solfataricus [Klose 2012]
- 2.7-6.5 (pH 2.7: 58% of maximal activity, pH 6.5: 62% of maximal activity. Minimal activity below pH 2.2 and above pH 7.0); Saccharolobus solfataricus [Klose 2012]
- 3-11 (activity range, carboxymethyl cellulose); Bacillus sp. (in: Bacteria), Geobacillus sp. [Rastogi 2010]
- 3-11 (pH 3: 20% relative activity, pH 11: 35% relatice activity at 65°C); Phialophora sp. CGMCC 3328 [Zhao 2012]
- 3-11 (pH 3: 25% relative activity, pH 11: 40% relatice activity at 65°C); Phialophora sp. CGMCC 3328 [Zhao 2012]
- 3-11 (pH 3: about 55% of maximal activity, pH 11: about 45% of maximal activity); Bacillus amyloliquefaciens [Lee 2008]
- 3-5 (pH 3.0: about 70% of maximal activity, pH 5.0: about 50% of maximal activity); Saccharolobus solfataricus [Maurelli 2008]
- 3-5 (recombinant enzyme, over 91% of maximal activity within this range, pH profile, overview); Saccharolobus shibatae [Boyce 2018]
- 3-6; Aspergillus fischeri, Trichoderma atroviride [Liu 2015, Huang 2017]
- 3-7 (over 80% of maximal activity within this range); Rhodococcus sp. [Zeng 2018]
- 3-8; Phanerodontia chrysosporium [Huy 2016a, Huy 2016b]
- 3-8 (more than 75% of maximum activity); Bacillus subtilis [Rawat 2012]
- 3-9 (50% of the retention of optimum rank of activity between pH 3.0 to pH 9.0); Thermotoga petrophila [Ul Haq 2015]
- 3-9 (activity range, over 50% of maximal activity at pH 4.0-7.5, profile overview); uncultured bacterium [Khalili Ghadikolaei 2018]
- 3-9 (and below, over 50% of maximal activity within this range, profile overview); uncultured bacterium [Zhao 2018]
- 3.3-8 (pH 3.3: about 20% of maximal activity, pH 4.0: about 90% of maximal activity, pH 8.0: about 35% of maximal activity, endoglucanase EG60); Chrysosporium lucknowense [Bukhtojarov 2004b]
- 3.3-8 (pH 3.3: about 40% of maximal activity, pH 8.0: about 45% of maximal activity, endoglucanase EG51); Chrysosporium lucknowense [Bukhtojarov 2004b]
- 3.4-5.6 (more than 50% of maximum activity within); Talaromyces verruculosus [Merzlov 2015]
- 3.5-10 (weak activity at pH 10.0 and below pH 3.5, substrate: carboxymethyl cellulose); uncultured microorganism [Feng 2007]
- 3.5-4.5 (pH 3.5: about 70% of maximal activity, pH 4.5: about 45% of maximal activity, chimeric fusion protein CelA-SSO1949-CelA, that consists of 70 amino acids CelA followed by 163 amino acids SSO1949 and 29 amino acids CelA); Thermotoga maritima, Saccharolobus solfataricus [Kufner 2013]
- 3.5-5.5; Trichoderma harzianum, Trichoderma reesei, Trichoderma virens, Trichoderma citrinoviride, Trichoderma strictipile [Chandra 2009]
- 3.5-6.5 (highest cellulase activity within the range of pH 3.5-6.5 in vivo); Talaromyces pinophilus [Prasetyo 2010]
- 3.5-8.5 (pH 3.5: about 50% of maximal activity, pH 8.5: about 55% of maximal activity, endoglucanase EG25); Chrysosporium lucknowense [Bukhtojarov 2004a]
- 3.5-9.5 (activity range, profile overview); Thermochaetoides thermophila [Hua 2018]
- 3.6-8 (pH 3.6: about 65% of maximal activity, about 55% of maximal activity); Fusarium verticillioides [Matsumoto 1974]
- 4-5 (more than 90% of maximum activity); Rasamsonia emersonii [Wang 2014]
- 4-5.5 (more than 60% of maximum activity); Paenibacillus sp. Y2 [Lee 2017]
- 4-6 (over 50% activity within this range, profile overview); Fomitopsis palustris [Cha 2018]
- 4-6 (over 50% of maximal activity within this range); Gloeophyllum trabeum [Berto 2019]
- 4-6.4 (pH 4.0: about 80% of maximal activity, pH 6.4: about 60% of maximal activity, recombinant Cel5A); Trichoderma reesei [Qin 2008]
- 4-6.5 (about 75% of maximal activity at pH 4.0 and at pH 6.5, CMCase I); Robillarda sp. [Yoshigi 1988]
- 4-7; Gecarcoidea natalis [Allardyce 2008]
- 4-7 (activity range, profile overview); uncultured archaeon [Suleiman 2019]
- 4-7 (no activity below pH 4.0, activity is greatly reduced above pH 7); Psacothea hilaris [Sugimura 2003]
- 4-7 (pH 4.0: about 75% of maximal activity, pH 7.0: about 35% of maximal activity, substrate: carboxymethyl cellulose); Thermochaetoides thermophila [Hua 2018]
- 4-7 (pH 4.0: about 85% of maximal activity, pH 7.0: about 45% of maximal activity, substrate: xylan); Thermochaetoides thermophila [Hua 2018]
- 4-7.5 (about 60% of maximal activity at pH 4.0 and at pH 7.5); Phytophthora infestans [Bodenmann 1984]
- 4-7.5 (over 50% of maximal activity within this range, profile overview); Acetivibrio thermocellus [Jeng 2019]
- 4-7.5 (pH 4.0: about 60% of maximal activity, pH 7.5: about 35% of maximal activity, endoglucanase EG28); Chrysosporium lucknowense [Bukhtojarov 2004a]
- 4-7.5 (pH 4.0: about 75% of maximal activity, pH 7.5: about 65% of maximal activity, endoglucanase EG44); Chrysosporium lucknowense [Bukhtojarov 2004a]
- 4-8 (activity range of Rucel5B, profile, overview); uncultured rumen bacterium [Bao 2011]
- 4-8 (more than 50% of maximal activity at pH 4.0 and at pH 8.0); Aspergillus niger [Akiba 1995]
- 4-8 (more than 75% of maximum activity); Bacillus pumilus [Balasubramanian 2014]
- 4-8 (over 30% of maximal activity within this range, profile overview); Aspergillus glaucus [Li 2018a]
- 4-8 (pH 4.0: about 20% of maximal activity, pH 8.0: about 50% of maximal activity); Trichoderma reesei [Sprey 1992]
- 4-8 (pH 4.0: about 25% of maximal activity of the whole enzyme about 45% of maximal activity of the catalytic domain, pH 8.0: about 45% of maximal activity of the catalytic domain, about 55% of maximal activity of the whole enzyme); Streptomyces rochei [Irdani 1996]
- 4-8 (pH 4: about 35% of maximal activity, pH 8: about 45% of maximal activity); Dickeya chrysanthemi [Garsoux 2004]
- 4-8.2 (over 50% of maximal activity within this range); Bacillus licheniformis [de Araujo 2019]
- 4-8.5 (pH 4.0: about 30% of maximal activity, pH 8.5: about 60% of maximal activity, endoglucanase EG47); Chrysosporium lucknowense [Bukhtojarov 2004b]
- 4-9 (more than 50% of maximum activity); Bacillus sp. (in: Bacteria) [Harshvardhan 2013]
- 4-9 (more than 80% of maximum activity); Melanocarpus albomyces [Miettinen-Oinonen 2004b]
- 4-9 (pH 4.0: about 30% of maximal activity, pH 5.0: about 80% of maximal activity, pH 8.0: about 85% of maximal activity, pH 9.0: about 15% of maximal activity); Lyrodus pedicellatus [Xu 2004]

References:
[Kluepfel 1986] Kluepfel, D.; Shareck, F.; Mondou, F.; Morosoli, R. Characterization of cellulase and xylanase activities of Streptomyces lividans (1986), Appl. Microbiol. Biotechnol., 24, 230-234.
[Wachinger 1989] Wachinger, G.; Bronnenmeier, K.; Staudenbauer, W.L.; Schrempf, H. Identification of mycelium-associated cellulase from Streptomyces reticuli (1989), Appl. Environ. Microbiol., 55, 2653-2657.
[Fujino 1989] Fujino, T.; Sukhumavasi, J.; Sasaki, T.; Ohmiya, K.; Shimizu, S. Purification and properties of an endo-1,4-beta-glucanase from Clostridium josui (1989), J. Bacteriol., 171, 4076-4079.
[Sprey 1992] Sprey, B.; Uelker, A. Isolation and properties of a low molecular mass endoglucanase from Trichoderma reesei (1992), FEMS Microbiol. Lett., 92, 253-258.
[Wilson 1988] Wilson, D.B. Cellulases of Thermomonospora fusca (1988), Methods Enzymol., 160, 314-323.
[Durbin 1988] Durbin, M.L.; Lewis, L.N. Cellulases in Phaseolus vulgaris (1988), Methods Enzymol., 160, 342-351.
[Goksoyr 1988] Goksoyr, J. Cellulases from Sporocytophaga myxococcoides (1988), Methods Enzymol., 160, 338-342.
[Irdani 1996] Irdani, T.; Perito, B.; Mastromei, G. Characterization of a Streptomyces rochei endoglucanase (1996), Ann. N. Y. Acad. Sci., 782, 173-181.
[Yoshigi 1988] Yoshigi, N.; Taniguchi, H.; Sasaki, T. Purification and properties of a new endo-cellulase from Robillarda sp. Y-20 (1988), Agric. Biol. Chem., 52, 1389-1396.
[Fukumori 1985] Fukumori, F.; Kudo, T.; Horikoshi, K. Purification and properties of a cellulase from alkalophilic Bacillus sp. No. 1139 (1985), J. Gen. Microbiol., 131, 3339-3345.
[Ortega 1985] Ortega, J. Some characteristics of the cellulase of Aspergillus candidus (1985), Biotechnol. Lett., 7, 109-112.
[Bodenmann 1984] Bodenmann, J.; Heiniger, U.; Hohl, H.R. Extracellular enzymes of Phytophthora infestans: endo-cellulase, beta-glucosidases, and 1,3-beta-glucanases (1984), Can. J. Microbiol., 31, 75-82.
[Kanda 1980] Kanda, T.; Wakabayashi, K.; Nisizawa, K. Purification and properties of a lower-molecular-weight endo-cellulase from Irpex lacteus (Polyporus tulipiferae) (1980), J. Biochem., 87, 1625-1634.
[Herr 1978] Herr, D.; Baumer, F.; Dellweg, H. Purification and properties of an extracellular endo-1,4-beta-glucanase from Lenzites trabea (1978), Arch. Microbiol., 117, 287-292.
[Matsumoto 1974] Matsumoto, K.; Endo, Y.; Tamiya, N.; Kano, M.; Miyauchi, K.; Abe, J. Studies on cellulase produced by the phytopathogens. Purification and enzymatic properties of cellulase of Fusarium moniliforme (1974), J. Biochem., 76, 563-572.
[Yamane 1970] Yamane, K.; Suzuki, H.; Nisizawa, K. Purification and properties of extracellular and cell-bound cellulase components of Pseudomonas fluorescens var. cellulosa (1970), J. Biochem., 67, 19-35.
[Ohmiya 1995] Ohmiya, Y.; Takeda, T.; Nakamura, S.; Sakai, F.; Hayashi, T. Purification and properties of a wall-bound endo-1,4-beta-glucanase from suspension-cultured poplar cells (1995), Plant Cell Physiol., 36, 607-614.
[Fueloep 1996] Fueloep, L.; Tran, S.L.P.; Pragai, Z.; Felfoeldi, F.; Ponyi, T. Cloning and expression of a beta-1,4-endoglucanase gene from Cellulomonas sp. CelB7 in Escherichia coli. Purification and characterization of the recombinant enzyme (1996), FEMS Microbiol. Lett., 145, 355-360.
[Akiba 1995] Akiba, S.; Kimura, Y.; Yamamoto, K.; Kumagai, H. Purification and characterization of a protease-resistant cellulase from Aspergillus niger (1995), J. Ferment. Bioeng., 79, 125-130.
[Romaniec 1992] Romaniec, M.P.M.; Fauth, U.; Kobayashi, T.; Huskisson, N.S.; Barker, P.J.; Demain, A.L. Purification and characterization of a new endoglucanase from Clostridium thermocellum (1992), Biochem. J., 283, 69-73.
[Kim 2000] Kim, J.O.; Park, S.R.; Lim, W.J.; Ryu, S.K.; Kim, M.K.; An, C.L.; Cho, S.J.; Park, Y.W.; Kim, J.H.; Yun, H.D. Cloning and characterization of thermostable endoglucanase (Cel8Y) from the hyperthermophilic Aquifex aeolicus VF5 (2000), Biochem. Biophys. Res. Commun., 279, 420-426.
[Abdeev 2001] Abdeev, R.M.; Goldenkova, I.V.; Musiychuk, K.A.; Piruzian, E.S. Exploring the properties of thermostable Clostridium thermocellum cellulase CelE for the purpose of its expression in plants (2001), Biochemistry, 66, 808-813.
[Hakamada 2002] Hakamada, Y.; Endo, K.; Takizawa, S.; Kobayashi, T.; Shirai, T.; Yamane, T.; Ito, S. Enzymatic properties, crystallization, and deduced amino acid sequence of an alkaline endoglucanase from Bacillus circulans (2002), Biochim. Biophys. Acta, 1570, 174-180.
[Ohara 2000] Ohara, H.; Noguchi, J.; Karita, S.; Kimura, T.; Sakka, K.; Ohmiya, K. Sequence of egV and properties of EgV, a Ruminococcus albus endoglucanase containing a dockerin domain (2000), Biosci. Biotechnol. Biochem., 64, 80-88.
[Ding 2001] Ding, S.J.; Ge, W.; Buswell, J.A. Endoglucanase I from the edible straw mushroom,Volvariella volvacea: purification, characterization, cloning and expression (2001), Eur. J. Biochem., 268, 5687-5695.
[Sugimura 2003] Sugimura, M.; Watanabe, H.; Lo, N.; Saito, H. Purification, characterization, cDNA cloning and nucleotide sequencing of a cellulase from the yellow-spotted longicorn beetle, Psacothea hilaris (2003), Eur. J. Biochem., 270, 3455-3460.
[Rahman 2002] Rahman, M.; Bhuiyan, S.H.; Nirasawa, S.; Kitaoka, M.; Hayashi, K. Characterization of an endo-beta-1,4-glucanase of Thermotoga maritima expressed in Escherichia coli (2002), J. Appl. Glycosci., 49, 487-495.
[Shirai 2001] Shirai, T.; Ishida, H.; Noda, J.; Yamane, T.; Ozaki, K.; Hakamada, Y.; Ito, S. Crystal structure of alkaline cellulase K: insight into the alkaline adaptation of an industrial enzyme (2001), J. Mol. Biol., 310, 1079-1087.
[Bakare 2005] Bakare, M.K.; Adewale, I.O.; Ajayi, A.; Shonukan, O.O. Purification and characterization of cellulase from the wild-type and two improved mutants of Pseudomonas fluorescens (2005), Afr. J. Biotechnol., 4, 898-904.
[Garsoux 2004] Garsoux, G.; Lamotte, J.; Gerday, C.; Feller, G. Kinetic and structural optimization to catalysis at low temperatures in a psychrophilic cellulase from the Antarctic bacterium Pseudoalteromonas haloplanktis (2004), Biochem. J., 384, 247-253.
[Bukhtojarov 2004a] Bukhtojarov, F.E.; Ustinov, B.B.; Salanovich, T.N.; Antonov, A.I.; Gusakov, A.V.; Okunev, O.N.; Sinitsyn, A.P. Cellulase complex of the fungus Chrysosporium lucknowense: isolation and characterization of endoglucanases and cellobiohydrolases (2004), Biochemistry, 69, 542-551.
[Bukhtojarov 2004b] Bukhtojarov, F.E.; Ustinov, B.B.; Salanovich, T.N.; Antonov, A.I.; Gusakov, A.V.; Okunev, O.N.; Sinitsyn, A.P. Cellulase complex of the fungus Chrysosporium lucknowense: isolation and characterization of endoglucanases and cellobiohydrolases (2004), Biokhimiya, 69, 542-551.
[Rajoka 2004] Rajoka, M.I.; Ashraf, Y.; Khalid, A.M. Kinetic of improved production and carboxymethyl cellulose hydrolysis by an endo-glucanase from a derepressed mutant of Cellulomonas biazotea (2004), Biotechnol. Lett., 26, 1329-1333.
[Xu 2004] Xu, P.; Distel, D.L. Purification and characterization of an endo-1,4-beta-D-glucanase from the cellulolytic system of the wood-boring marine mollusk Lyrodus pedicellatus (Bivalvia: Teredinidae) (2004), Mar. Biol., 144, 947-953.
[Saha 2004] Saha, B.C. Production, purification and properties of endoglucanase from a newly isolated strain of Mucor circinelloides (2004), Proc. Biochem., 39, 1871-1876.
[Sandgren 2005] Sandgren, M.; Stahlberg, J.; Mitchinson, C. Structural and biochemical studies of GH family 12 cellulases: improved thermal stability, and ligand complexes (2005), Prog. Biophys. Mol. Biol., 89, 246-291.
[Hirasawa 2006] Hirasawa, K.; Uchimura, K.; Kashiwa, M.; Grant, W.D.; Ito, S.; Kobayashi, T.; Horikoshi, K. Salt-activated endoglucanase of a strain of alkaliphilic Bacillus agaradhaerens (2006), Antonie van Leeuwenhoek, 89, 211-219.
[Arai 2006] Arai, T.; Kosugi, A.; Chan, H.; Koukiekolo, R.; Yukawa, H.; Inui, M.; Doi, R.H. Properties of cellulosomal family 9 cellulases from Clostridium cellulovorans (2006), Appl. Microbiol. Biotechnol., 71, 654-660.
[Feng 2007] Feng, Y.; Duan, C.J.; Pang, H.; Mo, X.C.; Wu, C.F.; Yu, Y.; Hu, Y.L.; Wei, J.; Tang, J.L.; Feng, J.X. Cloning and identification of novel cellulase genes from uncultured microorganisms in rabbit cecum and characterization of the expressed cellulases (2007), Appl. Microbiol. Biotechnol., 75, 319-328.
[Lee 2008] Lee, Y.J.; Kim, B.K.; Lee, B.H.; Jo, K.I.; Lee, N.K.; Chung, C.H.; Lee, Y.C.; Lee, J.W. Purification and characterization of cellulase produced by Bacillus amyoliquefaciens DL-3 utilizing rice hull (2008), Biores. Technol., 99, 378-386.
[Mejia-Castillo 2008] Mejia-Castillo, T.; Hidalgo-Lara, M.E.; Brieba, L.G.; Ortega-Lopez, J. Purification, characterization and modular organization of a cellulose-binding protein, CBP105, a processive beta-1,4-endoglucanase from Cellulomonas flavigena (2008), Biotechnol. Lett., 30, 681-687.
[Voget 2006] Voget, S.; Steele, H.L.; Streit, W.R. Characterization of a metagenome-derived halotolerant cellulase (2006), J. Biotechnol., 126, 26-36.
[Kang 2007b] Kang, H.J.; Ishikawa, K. Analysis of active center in hyperthermophilic cellulase from Pyrococcus horikoshii (2007), J. Microbiol. Biotechnol., 17, 1249-1253.
[Qin 2008] Qin, Y.; Wei, X.; Liu, X.; Wang, T.; Qu, Y. Purification and characterization of recombinant endoglucanase of Trichoderma reesei expressed in Saccharomyces cerevisiae with higher glycosylation and stability (2008), Protein Expr. Purif., 58, 162-167.
[Maurelli 2008] Maurelli, L.; Giovane, A.; Esposito, A.; Moracci, M.; Fiume, I.; Rossi, M.; Morana, A. Evidence that the xylanase activity from Sulfolobus solfataricus Oalpha is encoded by the endoglucanase precursor gene (sso1354) and characterization of the associated cellulase activity (2008), Extremophiles, 12, 689-700.
[Allardyce 2008] Allardyce, B.J.; Linton, S.M. Purification and characterisation of endo-beta-1,4-glucanase and laminarinase enzymes from the gecarcinid land crab Gecarcoidea natalis and the aquatic crayfish Cherax destructor (2008), J. Exp. Biol., 211, 2275-2287.
[Chandra 2009] Chandra, M.; Kalra, A.; Sharma, P.K.; Sangwan, R.S. Cellulase production by six Trichoderma spp. fermented on medicinal plant processings (2009), J. Ind. Microbiol. Biotechnol., 36, 605-609.
[Li 2008b] Li, W.; Zhang, W.W.; Yang, M.M.; Chen, Y.L. Cloning of the thermostable cellulase gene from newly isolated Bacillus subtilis and its expression in Escherichia coli (2008), Mol. Biotechnol., 40, 195-201.
[Saleem 2008] Saleem, M.; Akhtar, M.S.; Yasmin, R.; Zahid, M.; Malik, N.N.; Afzal, M.; Rajoka, M.I. Production, purification and characterization of beta-1,4-endoglucanase from a novel bacterial strain CTP-09 of a Bacillus sp (2008), Protein Pept. Lett., 15, 402-410.
[Prasetyo 2010] Prasetyo, J.; Sumita, S.; Okuda, N.; Park, E.Y. Response of cellulase activity in pH-controlled cultures of the filamentous fungus Acremonium cellulolyticus (2010), Appl. Biochem. Biotechnol., 162, 52-61.
[Shanmughapriya 2009] Shanmughapriya, S.; Kiran, G.S.; Selvin, J.; Thomas, T.A.; Rani, C. Optimization, purification, and characterization of extracellular mesophilic alkaline cellulase from sponge-associated Marinobacter sp. MSI032 (2009), Appl. Biochem. Biotechnol., 162, 625-640.
[Luo 2010] Luo, H.; Yang, J.; Yang, P.; Li, J.; Huang, H.; Shi, P.; Bai, Y.; Wang, Y.; Fan, Y.; Yao, B. Gene cloning and expression of a new acidic family 7 endo-beta-1,3-1,4-glucanase from the acidophilic fungus Bispora sp. MEY-1 (2010), Appl. Microbiol. Biotechnol., 85, 1015-1023.
[Okumura 2010] Okumura, F.; Kameda, H.; Ojima, T.; Hatakeyama, S. Expression of recombinant sea urchin cellulase SnEG54 using mammalian cell lines (2010), Biochem. Biophys. Res. Commun., 395, 352-355.
[Cockburn 2010] Cockburn, D.W.; Vandenende, C.; Clarke, A.J. Modulating the pH-activity profile of cellulase by substitution: replacing the general base catalyst aspartate with cysteinesulfinate in cellulase A from Cellulomonas fimi (2010), Biochemistry, 49, 2042-2050.
[Bao 2011] Bao, L.; Huang, Q.; Chang, L.; Zhou, J.; Lu, H. Screening and characterization of a cellulase with endocellulase and exocellulase activity from yak rumen metagenome (2011), J. Mol. Catal. B, 73, 104-110.
[Rastogi 2010] Rastogi, G.; Bhalla, A.; Adhikari, A.; Bischoff, K.M.; Hughes, S.R.; Christopher, L.P.; Sani, R.K. Characterization of thermostable cellulases produced by Bacillus and Geobacillus strains (2010), Biores. Technol., 101, 8798-8806.
[Deka 2011] Deka, D.; Bhargavi, P.; Sharma, A.; Goyal, D.; Jawed, M.; Goyal, A. Enhancement of cellulase activity from a new strain of Bacillus subtilis by medium optimization and analysis with various cellulosic substrates (2011), Enzyme Res., 2011, 151656.
[Huang 2005a] Huang, Y.; Krauss, G.; Cottaz, S.; Driguez, H.; Lipps, G. A highly acid-stable and thermostable endo-beta-glucanase from the thermoacidophilic archaeon Sulfolobus solfataricus (2005), Biochem. J., 385, 581-588.
[Klose 2012] Klose, H.; Röder, J.; Girfoglio, M.; Fischer, R.; Commandeur, U. Hyperthermophilic endoglucanase for in planta lignocellulose conversion (2012), Biotechnol. Biofuels, 5, 63.
[Kufner 2013] Kufner, K.; Lipps, G. Construction of a chimeric thermoacidophilic beta-endoglucanase (2013), BMC Biochem., 14, 11.
[Bragatto 2012] Bragatto, J.; Segato, F.; Cota, J.; Mello, D.B.; Oliveira, M.M.; Buckeridge, M.S.; Squina, F.M.; Driemeier, C. Insights on how the activity of an endoglucanase is affected by physical properties of insoluble celluloses (2012), J. Phys. Chem. B, 116, 6128-6136.
[Li 2013a] Li, X.; Yu, H.Y. Characterization of a halostable endoglucanase with organic solvent-tolerant property from Haloarcula sp. G10 (2013), Int. J. Biol. Macromol., 62, 101-106.
[Li 2013b] Li, X.; Yu, H.Y. Halostable cellulase with organic solvent tolerance from Haloarcula sp. LLSG7 and its application in bioethanol fermentation using agricultural wastes (2013), J. Ind. Microbiol. Biotechnol., 40, 1357-1365.
[Balasubramanian 2012] Balasubramanian, N.; Toubarro, D.; Teixeira, M.; Simos, N. Purification and biochemical characterization of a novel thermo-stable carboxymethyl cellulase from Azorean isolate Bacillus mycoides S122C (2012), Appl. Biochem. Biotechnol., 168, 2191-2204.
[Wang 2014] Wang, K.; Luo, H.; Bai, Y.; Shi, P.; Huang, H.; Xue, X.; Yao, B. A thermophilic endo-1,4-beta-glucanase from Talaromyces emersonii CBS394.64 with broad substrate specificity and great application potentials (2014), Appl. Microbiol. Biotechnol., 98, 7051-7060.
[Rawat 2012] Rawat, R.; Tewari, L. Purification and characterization of an acidothermophilic cellulase enzyme produced by Bacillus subtilis strain LFS3 (2012), Extremophiles, 16, 637-644.
[Balasubramanian 2014] Balasubramanian, N.; Simoes, N. Bacillus pumilus S124A carboxymethyl cellulase; a thermo stable enzyme with a wide substrate spectrum utility (2014), Int. J. Biol. Macromol., 67, 132-139.
[Harshvardhan 2013] Harshvardhan, K.; Mishra, A.; Jha, B. Purification and characterization of cellulase from a marine Bacillus sp. H1666: A potential agent for single step saccharification of seaweed biomass (2013), J. Mol. Catal. B, 93, 51-56.
[Deka 2013] Deka, D.; Jawed, M.; Goyal, A. Purification and characterization of an alkaline cellulase produced by Bacillus subtilis (AS3) (2013), Prep. Biochem. Biotechnol., 43, 256-270.
[Rawat 2015] Rawat, R.; Kumar, S.; Chadha, B.S.; Kumar, D.; Oberoi, H.S. An acidothermophilic functionally active novel GH12 family endoglucanase from Aspergillus niger HO: purification, characterization and molecular interaction studies (2015), Antonie Van Leeuwenhoek, 107, 103-117.
[Zhou 2016] Zhou, Y.; Wang, X.; Wei, W.; Xu, J.; Wang, W.; Xie, Z.; Zhang, Z.; Jiang, H.; Wang, Q.; Wei, C. A novel efficient beta-glucanase from a paddy soil microbial metagenome with versatile activities (2016), Biotechnol. Biofuels, 9, 36.
[Gaur 2015] Gaur, R.; Tiwari, S. Isolation, production, purification and characterization of an organic-solvent-thermostable alkalophilic cellulase from Bacillus vallismortis RG-07 (2015), BMC Biotechnol., 15, 19.
[Cherian 2015] Cherian, E.; Kalpana, R.; Jayalakshmi, E. Producton of cellulase by Aspergillus fumigatus JCF using agro-based cellulosic waste and its usage in bioethanol synthesis (2015), Int. J. Energy Technol. Policy, 11, 294-302.
[Kowsalya 2014] Kowsalya, R.; Gurusamy, R. Optimization, purification and characterization of thermostable cellulase from Bacillus subtilis KG10 isolated from virgin forest of Kovai Kutralam, Coimbatore, India (2014), Int. J. Pharm. Bio. Sci., 5, B432-B448.
[Huy 2016a] Huy, N.D.1; Nguyen, C.L.; Park, H.S.; Loc, N.H.; Choi, M.S.; Kim, D.H.; Seo, J.W.; Park, S.M. Characterization of a novel manganese dependent endoglucanase belongs in GH family 5 from Phanerochaete chrysosporium (2016), J. Biosci. Bioeng., 121, 154-159.
[Zafar 2014] Zafar, M.; Ahmed, S.; Khan, M.I.; Jamil, A. Recombinant expression and characterization of a novel endoglucanase from Bacillus subtilis in Escherichia coli (2014), Mol. Biol. Rep., 41, 3295-3302.
[Xu 2015b] Xu, X.; Li, J.; Zhang, W.; Huang, H.; Shi, P.; Luo, H.; Liu, B.; Zhang, Y., Zhang, Z., Fan, Y.; Yao, B. A neutral thermostable beta-1,4-glucanase from Humicola insolens Y1 with potential for applications in various industries (2015), PLoS One, 10, e0124925.
[Liu 2015] Liu, Y.; Dun, B.; Shi, P.; Ma, R.; Luo, H.; Bai, Y.; Xie, X.; Yao, B. A novel GH7 endo-beta-1,4-glucanase from Neosartorya fischeri P1 with good thermostability, broad substrate specificity and potential application in the brewing industry (2015), PLoS ONE, 10, e0137485.
[Zhao 2015] Zhao, C.; Lu, X.; Deng, Y.; Huang, Y.; Liu, B. Purification and characterization of thermostable cellulase from consortium XM70 in terrestrial hot spring with sugarcane bagasse (2015), Trop. J. Pharm. Res., 14, 591-598.
[Zhao 2012] Zhao, J.; Shi, P.; Li, Z.; Yang, P.; Luo, H., Bai, Y., Wang, Y.; Yao, B. Two neutral thermostable cellulases from Phialophora sp. G5 act synergistically in the hydrolysis of filter paper (2012), Bioresour. Technol., 121, 404-410.
[Merzlov 2015] Merzlov, D.A.; Zorov, I.N.; Dotsenko, G.S.; Denisenko, Y.A.; Rozhkova, A.M.; Satrutdinov, A.D.; Rubtsova, E.A.; Kondratieva, E.G.; Sinitsyn, A.P. Properties of enzyme preparations and homogeneous enzymes - endoglucanases EG2 Penicillium verruculosum and LAM Myceliophthora thermophila (2015), Biochemistry (Moscow), 80, 473-482 .
[Arifoglu 2000] Arifoglu, N.; Oegel, Z.B. Avicel-adsorbable endoglucanase production by the thermophilic fungus Scytalidium thermophilum type culture Torula thermophila (2000), Enzyme Microb. Technol., 27, 560-569 .
[Miettinen-Oinonen 2004b] Miettinen-Oinonen, A.; Londesborough, J.; Joutsjoki, V.; Lantto, R.; Vehmaanpera, J. Three cellulases from Melanocarpus albomyces for textile treatment at neutral pH (2004), Enzyme Microb. Technol., 34, 332-341 .
[Silva 2013] Silva, J.C.; Guimaraes, L.H.; Salgado, J.C.; Furriel, R.P.; Polizeli, M.L.; Rosa, J.C.; Jorge, J.A. Purification and biochemical characterization of glucose-cellobiose-tolerant cellulases from Scytalidium thermophilum (2013), Folia Microbiol. (Praha), 58, 561-568 .
[Huy 2016b] Huy, N.D.; Nguyen, C.L.; Park, H.S.; Loc, N.H.; Choi, M.S.; Kim, D.H.; Seo, J.W.; Park, S.M. Characterization of a novel manganese dependent endoglucanase belongs in GH family 5 from Phanerochaete chrysosporium (2016), J. Biosci. Bioeng., 121, 154-159 .
[Fernandes 2016] Fernandes, V.; Costa, M.; Ribeiro, T.; Serrano, L.; Cardoso, V.; Santos, H.; Lordelo, M.; Ferreira, L.; Fontes, C. 1,3-1,4-beta-Glucanases and not 1,4-beta-glucanases improve the nutritive value of barley-based diets for broilers (2016), Anim. Feed Sci. Technol., 211, 153-163 .
[Huang 2017] Huang, X.M.; Li, Q.Q.; Chen, X.L.; Fan, J.X.; Xu, X.H.; Sun, X.D.; Li, D.Y.; Zhao, H.X. Expression and characteristics of an endoglucanase from Trichoderma atroviride (TaEGII) in Saccharomyces cerevisiae (2017), Appl. Biochem. Biotechnol., 182, 1158-1170 .
[Lin 2016] Lin, L.; Fu, C.; Huang, W. Improving the activity of the endoglucanase, Cel8M from Escherichia coli by error-prone PCR (2016), Enzyme Microb. Technol., 86, 52-58 .
[Rosseto 2016] Rosseto, F.R.; Manzine, L.R.; de Oliveira Neto, M.; Polikarpov, I. Biophysical and biochemical studies of a major endoglucanase secreted by Xanthomonas campestris pv. campestris (2016), Enzyme Microb. Technol., 91, 1-7 .
[Xiong 2017] Xiong, W.; Yang, J.K.; Chen, F.Y.; Han, Z.G. The catalytic domain of Penicillium crustosum endoglucanase EGL1 has cellulose-binding capacity and cellulolytic activity (2017), Enzyme Microb. Technol., 97, 71-81 .
[Chahed 2018] Chahed, H.; Boumaiza, M.; Ezzine, A.; Marzouki, M.N. Heterologous expression and biochemical characterization of a novel thermostable Sclerotinia sclerotiorum GH45 endoglucanase in Pichia pastoris (2018), Int. J. Biol. Macromol., 106, 629-635 .
[Song 2017] Song, J.M.; Hong, S.K.; An, Y.J.; Kang, M.H.; Hong, K.H.; Lee, Y.H.; Cha, S.S. Genetic and structural characterization of a thermo-tolerant, cold-active, and acidic endo-beta-1,4-glucanase from Antarctic springtail, Cryptopygus antarcticus (2017), J. Agric. Food Chem., 65, 1630-1640 .
[Lee 2017] Lee, J.; Seo, G.; An, S.; Kim, H. A cold-active acidophilic endoglucanase of Paenibacillus sp. Y2 isolated from soil in an alpine region (2017), J. Appl. Biol. Chem., 60, 257-263 .
[Younesi 2016] Younesi, F.; Pazhang, M.; Najavand, S.; Rahimizadeh, P.; Akbarian, M.; Mohammadian, M.; Khajeh, K. Deleting the Ig-like domain of Alicyclobacillus acidocaldarius endoglucanase Cel9A causes a simultaneous increase in the activity and stability (2016), Mol. Biotechnol., 58, 12-21 .
[Bai 2016] Bai, X.; Yuan, X.; Wen, A.; Li, J.; Bai, Y.; Shao, T. Cloning, expression and characterization of a cold-adapted endo-1, 4-beta-glucanase from Citrobacter farmeri A1, a symbiotic bacterium of Reticulitermes labralis (2016), PeerJ, 2016, e2679 .
[Ul Haq 2015] Ul Haq, I.; Muneer, B.; Hussain, Z.; Khan, M.; Afzal, S.; Majeed, S.; Akram, F.; Akmal, S. Thermodynamic and saccharification analysis of cloned GH12 endo-1,4-beta-glucanase from Thermotoga petrophila in a mesophilic host (2015), Protein Pept. Lett., 22, 785-794 .
[Zeng 2018] Zeng, X.; Xue, D. Increasing of activity and thermostability of cold active butanol-tolerant endoglucanase from a marine Rhodococcus sp. under high concentrations of butanol condition (2018), 3 Biotech, 8, 265 .
[Cha 2018] Cha, J.H.; Yoon, J.J.; Cha, C.J. Functional characterization of a thermostable endoglucanase belonging to glycoside hydrolase family 45 from Fomitopsis palustris (2018), Appl. Microbiol. Biotechnol., 102, 6515-6523 .
[Suleiman 2019] Suleiman, M.; Schroeder, C.; Klippel, B.; Schaefers, C.; Krueger, A.; Antranikian, G. Extremely thermoactive archaeal endoglucanase from a shallow marine hydrothermal vent from Vulcano Island (2019), Appl. Microbiol. Biotechnol., 103, 1267-1274 .
[de Araujo 2019] de Araujo, E.A.; de Oliveira Neto, M.; Polikarpov, I. Biochemical characterization and low-resolution SAXS structure of two-domain endoglucanase BlCel9 from Bacillus licheniformis (2019), Appl. Microbiol. Biotechnol., 103, 1275-1287 .
[Jeng 2019] Jeng, W.Y.; Liu, C.I.; Lu, T.J.; Lin, H.J.; Wang, N.C.; Wang, A.H. Crystal structures of the C-terminally truncated endoglucanase Cel9Q from Clostridium thermocellum complexed with cellodextrins and Tris (2019), ChemBioChem, 20, 295-307 .
[Berto 2019] Berto, G.L.; Velasco, J.; Tasso Cabos Ribeiro, C.; Zanphorlin, L.M.; Noronha Domingues, M.; Tyago Murakami, M.; Polikarpov, I.; de Oliveira, L.C.; Ferraz, A.; Segato, F. Functional characterization and comparative analysis of two heterologous endoglucanases from diverging subfamilies of glycosyl hydrolase family 45 (2019), Enzyme Microb. Technol., 120, 23-35 .
[Khalili Ghadikolaei 2018] Khalili Ghadikolaei, K.; Gharechahi, J.; Haghbeen, K.; Akbari Noghabi, K.; Hosseini Salekdeh, G.; Shahbani Zahiri, H. A cold-adapted endoglucanase from camel rumen with high catalytic activity at moderate and low temperatures an anomaly of truly cold-adapted evolution in a mesophilic environment (2018), Extremophiles, 22, 315-326 .
[Li 2018a] Li, Z.; Pei, X.; Zhang, Z.; Wei, Y.; Song, Y.; Chen, L.; Liu, S.; Zhang, S.H. The unique GH5 cellulase member in the extreme halotolerant fungus Aspergillus glaucus CCHA is an endoglucanase with multiple tolerance to salt, alkali and heat prospects for straw degradation applications (2018), Extremophiles, 22, 675-685 .
[Chen 2018b] Chen, C.C.; Gao, G.J.; Kao, A.L.; Tsai, Z.C. Bi-functional fusion enzyme (EG-M-Xyn)EG-M-Xyn displaying endoglucanase and xylanase activities and its utility in improving lignocellulose degradation (2018), Int. J. Biol. Macromol., 111, 722-729 .
[Hua 2018] Hua, C.; Li, W.; Han, W.; Wang, Q.; Bi, P.; Han, C.; Zhu, L. Characterization of a novel thermostable GH7 endoglucanase from Chaetomium thermophilum capable of xylan hydrolysis (2018), Int. J. Biol. Macromol., 117, 342-349 .
[Zhao 2018] Zhao, J.; Guo, C.; Zhang, L.; Tian, C. Biochemical and functional characterization of a novel thermoacidophilic, heat and halo-ionic liquids tolerant endo-beta-1,4-glucanase from saline-alkaline lake soil microbial metagenomic DNA (2018), Int. J. Biol. Macromol., 118, 1035-1044 .
[Dos Santos 2018] Dos Santos, Y.Q.; de Veras, B.O.; de Franca, A.F.J.; Gorlach-Lira, K.; Velasques, J.; Migliolo, L.; Dos Santos, E.A. A new salt-tolerant thermostable cellulase from a marine Bacillus sp. strain (2018), J. Microbiol. Biotechnol., 28, 1078-1085 .
[Boyce 2018] Boyce, A.; Walsh, G. Expression and characterisation of a thermophilic endo-1,4-beta-glucanase from Sulfolobus shibatae of potential industrial application (2018), Mol. Biol. Rep., 45, 2201-2211 .
[Zhao 2021] Zhao, X.; Liu, L.; Deng, Z.; Liu, S.; Yun, J.; Xiao, X.; Li, H. Screening, cloning, enzymatic properties of a novel thermostable cellulase enzyme, and its potential application on water hyacinth utilization (2021), Int. Microbiol., 24, 337-349.